CCR4 – NOT complex

Organism: Plasmodium falciparum 3D7
Source: Malaria Parasite Metabolic Pathways (MPMP)

Proteins in the map:
- Ada2: PF3D7_1014600 (transcriptional coactivator ADA2)
- Caf1: PF3D7_0811300 (CCR4-associated factor 1)
- Caf16: PF3D7_1434000 (CCR4-associated factor 16, putative)
- Caf40: PF3D7_0507600 (protein caf40, putative)
- CCR4: PF3D7_0107200 (ccr4 domain-containing protein 3, putative); PF3D7_0319200 (ccr4 domain-containing protein 4, putative); PF3D7_0519500 (ccr4 domain-containing protein 1, putative)
- Dhh1 (EC 3.6.4.13): PF3D7_0320800 (ATP-dependent RNA helicase DDX6)
- Dhh1 (EC 3.6.4.12): PF3D7_0807100 (parasite specific helicase 3)
- Histone acetylase GCN5 (EC 2.3.1.48): PF3D7_0823300 (histone acetyltransferase GCN5)
- Not1: PF3D7_1103800 (CCR4-NOT transcription complex subunit not1-g, putative); PF3D7_1417200 (CCR4-NOT transcription complex subunit not1, putative)
- Not2: PF3D7_1128600 (CCR4-NOT transcription complex subunit 2, putative); PF3D7_1363500 (CCR4 domain-containing protein 2, putative)
- Not3: PF3D7_1006100 (CCR4-NOT transcription complex subunit 5, putative)
- Not4: PF3D7_1235300 (CCR4-NOT transcription complex subunit 4, putative)
- Not5: PF3D7_1006100 (CCR4-NOT transcription complex subunit 5, putative)
- PARN (EC 3.1.13.4): PF3D7_1443500 (poly(A)-specific ribonuclease PARN, putative)
- Ubc4 (EC 2.3.2.23): PF3D7_1203900 (ubiquitin-conjugating enzyme E2)
- Ubc5 (EC 2.3.2.23): PF3D7_1033900 (ubiquitin-conjugating enzyme e2, putative)

Category: Genetic Information Processing > Transcription- Biogenesis of RNA
